Equation: a nitrile + 2 H2O = a carboxylate + NH4(+)
Left side:
- a nitrile [nitrile]: CHEBI:18379; formula CNR, charge 0; SMILES *C#N
- 2 x H2O [water]: CHEBI:15377; formula H2O, charge 0; SMILES O
Right side:
- a carboxylate [carboxylic acid anion]: CHEBI:29067; formula CO2R, charge -1; SMILES [1*]C(=O)[O-]
- NH4(+) [ammonium]: CHEBI:28938; formula H4N, charge 1; SMILES [NH4+]
Reaction SMILES (left to right): *C#N.[H]O[H].[H]O[H]>>[1*]C(=O)[O-].[H][N+]([H])([H])[H]
Status: approved, chemically balanced.
General form of 6 reaction(s):
- 3-cyano-L-alanine + 2 H2O = L-aspartate + NH4(+) (RHEA:11188)
- 2-amino-2-phenylacetonitrile + 2 H2O + H(+) = D-alpha-phenylglycine + NH4(+) (RHEA:40775)
- (indol-3-yl)acetonitrile + 2 H2O = (indol-3-yl)acetate + NH4(+) (RHEA:45776)
- phenylpropanonitrile + 2 H2O = 3-phenylpropanoate + NH4(+) (RHEA:45784)
- an aliphatic nitrile + 2 H2O = a carboxylate + NH4(+) (RHEA:46188)
- hydrogen cyanide + 2 H2O = formate + NH4(+) (RHEA:86867)

Enzymes curated in Swiss-Prot (34 proteins, 27 organisms):
- Aspergillus kawachii (strain NBRC 4308) (White koji mold) (Aspergillus awamori var. kawachi): nit2 (G7X8S6; experimental; PMID:26521240); nit1 (G7XTA8; experimental; PMID:26521240)
- Aspergillus niger (strain ATCC MYA-4892 / CBS 513.88 / FGSC A1513): An16g00550 (A2R6M7; experimental; PMID:20882316, PMID:21892598, PMID:23475593); An18g01740 (A2RA31; experimental; PMID:23475593)
- Aspergillus oryzae (strain ATCC 42149 / RIB 40) (Yellow koji mold): AO090020000385 (Q2U4D6; experimental; PMID:23475593)
- Auricularia subglabra (strain TFB-10046 / SS5) (White-rot fungus) (Auricularia delicata (strain TFB10046)): nit (A0A0P1DJE3; experimental; PMID:26521240)
- Bradyrhizobium diazoefficiens (strain JCM 10833 / BCRC 13528 / IAM 13628 / NBRC 14792 / USDA 110): bll6402 (Q89GE3; experimental; PMID:17350705)
- Fusarium vanettenii (strain ATCC MYA-4622 / CBS 123669 / FGSC 9596 / NRRL 45880 / 77-13-4) (Fusarium solani subsp. pisi): NECHADRAFT_80653 (C7YS90; experimental; PMID:23475593)
- Gibberella moniliformis (Maize ear and stalk rot fungus) (Fusarium verticillioides): (Q19A54; experimental; PMID:20882316, PMID:21892598, PMID:23475593)
- Macrophomina phaseolina (strain MS6) (Charcoal rot fungus): MPH_08355 (K2QXC4; experimental; PMID:26521240)
- Meyerozyma guilliermondii (strain ATCC 6260 / CBS 566 / DSM 6381 / JCM 1539 / NBRC 10279 / NRRL Y-324) (Yeast) (Candida guilliermondii): PGUG_04845 (A5DNJ4; experimental; PMID:23475593)
- Neurospora crassa (strain ATCC 24698 / 74-OR23-1A / CBS 708.71 / DSM 1257 / FGSC 987): B23G1.100 (V5IPE4; experimental; PMID:20882316, PMID:21892598, PMID:23475593)
- Paraburkholderia phymatum (strain DSM 17167 / CIP 108236 / LMG 21445 / STM815) (Burkholderia phymatum): Bphy_4561 (B2JQY2; experimental; PMID:34270173, PMID:34277586)
- Penicillium rubens (strain ATCC 28089 / DSM 1075 / NRRL 1951 / Wisconsin 54-1255) (Penicillium chrysogenum): Pc22g19330ma2m (B6HVR6; experimental; PMID:23475593)
- Pseudomonas syringae pv. syringae (strain B728a): Psyr_0007 (Q500U1; experimental; PMID:19849791)
- Pyrococcus abyssi (strain GE5 / Orsay): PYRAB13990 (Q9UYV8; experimental; PMID:16495079)
- Sinorhizobium fredii (strain HH103): nit (G9AIU0; experimental; PMID:26521240)
- Talaromyces marneffei (strain ATCC 18224 / CBS 334.59 / QM 7333) (Penicillium marneffei): PMAA_032480 (B6Q5I3; experimental; PMID:21892598, PMID:23475593)
- Trametes versicolor (strain FP-101664) (White-rot fungus) (Coriolus versicolor): nit (P9WEU6; experimental; PMID:31795104)
- Trichophyton mentagrophytes (strain ATCC MYA-4681 / CBS 112371) (Arthroderma benhamiae): ARB_02388 (D4B1Q8; experimental; PMID:23475593)
- Acinetobacter sp. (strain AK226): (P33036; by sequence model)
- Alcaligenes faecalis: (P20960; by sequence model)
- Arabidopsis thaliana (Mouse-ear cress): NIT1 (P32961; by sequence model); NIT2 (P32962; by sequence model); NIT3 (P46010; by sequence model); NIT4 (P46011; by sequence model)
- Bacillus sp. (strain OxB-1): nit (P82605)
- Hypocrea virens (strain Gv29-8 / FGSC 10586) (Gliocladium virens) (Trichoderma virens): TRIVIDRAFT_77162 (G9N4E3; by similarity)
- Klebsiella pneumoniae subsp. ozaenae: bxn (P10045; by sequence model)
- Nicotiana tabacum (Common tobacco): NIT4A (Q42965; by sequence model); NIT4B (Q42966; by sequence model)
- Oryza sativa subsp. japonica (Rice): NIT4 (Q6H849; by sequence model)
- Unknown prokaryotic organism: BD5308 (Q6RWG0); BD5070 (Q6RWK4)

Literature: PMID:11380987, PMID:12902216

Enzyme classification: EC 3.5.5.1, nitrilase
Gene Ontology function: GO:0000257 nitrilase activity
Cross-references: MetaCyc 3.5.5.1-RXN; KEGG R00540
Rhea entry RHEA:21724.
